Major Signaling Cascades Downstream of FGFR Activation
FGFR Aberrations in Solid Tumors: Mechanistic Insights and Clinical Translation of Targeted Therapies. Zijie He, et al. Cancers (Basel). 2026 Jan;18(1). PMC12784690, F1

Major Signaling Cascades Downstream of FGFR Activation. A schematic representation of three major signaling cascades activated by FGFR: the RAS-MAPK/ERK pathway (purple) regulating transcription and mediating cell migration and stress responses, the PI3K-AKT pathway (blue) controlling cell survival, growth, and metabolism, and the PLCγ-PKC pathway (orange) mediating differentiation, transcription, and membrane receptor function. Detailed pathway descriptions and abbreviations are provided in the main text

Automatic matches of the figure's words to Homo sapiens gene names (unchecked): FRS2, JUN, FOS, GRB2
